Pathway figure: AMP-activated protein kinase (AMPK) signaling pathway coordinates cell growth, autophagy, & metabolism
Paper: The AMP-activated protein kinase (AMPK) signaling pathway coordinates cell growth, autophagy, & metabolism. Maria M. Mihaylova, et al. Nat Cell Biol. ;13(9):1016-1023. PMC3249400, F2
Automatic matches of the figure's words to Homo sapiens gene names (unchecked): TAB2, TAB1, NF1, PTEN, ATM, PDK1, FYN, TSC2, TSC1, RHEB, MTOR, FLCN, ATG13, ULK1, FNIP1
Automatic matches of the figure's words to Mus musculus gene names (unchecked): Tab2, Tab1, Nf1, ras, Pten, Atm, Pdk1, Fyn, Tsc2, Tsc1, Rheb, Mtor, Flcn, Atg13, Ulk1, Fnip1

Caption: LKB1, the upstream kinase for AMPK, is the tumor suppressor gene mutated in Peutz–Jeghers syndrome (PJS), as well a significant fraction of sporadic lung cancers and cervical cancers. PJS patients share a number of clinical features with patients inheriting defective PTEN or TSC tumor suppressors, perhaps due to their control of common biochemical pathways, best understood currently being the mammalian target of rapamycin complex 1 (mTORC1) pathway. Extensive cross-regulation of the LKB1/AMPK pathway by the oncogenic Ras and PI3K pathways has been discovered, which may explain how these commonly mutated oncogenes also try to circumvent this endogenous tumor suppressor pathway. The ULK1/hATG1 kinase complex has emerged recently as a central node receiving inputs from both AMPK and mTORC1. A number of kinases that can phosphorylate specific residues in LKB1 or AMPK have been identified (upper inset), though the contexts in which most of these regulatory events occur is poorly defined at present, as is the functional impact of these phosphorylation events on AMPK signaling. The BHD tumor suppressor and its partner FNIP1, as well as the sestrin family of proteins, have also been implicated as being upstream or downstream of AMPK and mTOR depending on the context.
